SRO15-2005 biosynthetic gene cluster from Streptomyces filamentosus NRRL 15998 (MIBiG BGC0000578)

Organism: Streptomyces filamentosus NRRL 15998 (NCBI taxon 457431)
Biosynthetic class: ribosomal, unmodified
Locus: NZ_DS999644.1, positions 4289783-4294787
Annotation: completeness complete, quality questionable.

Compounds
SRO15-2005

Genes, in cluster order
SSGG_RS36910 (WP_010071616.1; 43 aa, + strand): keywimysin-related RiPP
SSGG_RS0132785 (309 aa, + strand): asparagine synthetase. predicted role: biosynthetic; Derived by automated computational analysis using gene prediction method: Protein Homology.; domains Asn_synthase
SSGG_RS35320 (WP_237523603.1; 356 aa, + strand): asparagine synthase-related protein. predicted role: biosynthetic; domains Asn_synthase
SSGG_RS35325 (WP_039847677.1; 348 aa, + strand): asparagine synthase-related protein. predicted role: biosynthetic; domains Asn_synthase
SSGG_RS13910 (339 aa, + strand): asparagine synthetase. predicted role: biosynthetic; Derived by automated computational analysis using gene prediction method: Protein Homology.; domains Asn_synthase
SSGG_RS13905 (WP_006126488.1; 83 aa, + strand): lasso peptide biosynthesis PqqD family chaperone. predicted role: biosynthetic, additional; domains Stand_Alone_Lasso_RRE, PF05402
SSGG_RS13900 (WP_010071618.1; 165 aa, + strand): lasso peptide biosynthesis B2 protein. predicted role: biosynthetic; domains PF13471
SSGG_RS13895 (WP_199781638.1; 571 aa, + strand): ABC transporter ATP-binding protein. predicted role: transport

References: PMID 21983601